Enzyme: D-xylulose reductase
EC 1.1.1.9
Class: Oxidoreductases > Acting on the CH-OH group of donors > With NAD+ or NADP+ as acceptor
Systematic name: xylitol:NAD+ 2-oxidoreductase (D-xylulose-forming)
Also called: NAD+-dependent xylitol dehydrogenase; xylitol dehydrogenase (ambiguous); erythritol dehydrogenase; 2,3-cis-polyol(DPN) dehydrogenase (C3-5); pentitol-DPN dehydrogenase (ambiguous); xylitol-2-dehydrogenase

## Reaction
- xylitol + NAD+ = D-xylulose + NADH + H+

## Reactions in KEGG
- Xylitol + NAD+ <=> D-Xylulose + NADH + H+ (R01896)

## Substrates
- xylitol; NAD+

## Products
- D-xylulose; NADH; H+

## Pathways
- Pentose and glucuronate interconversions (map00040)
- Metabolic pathways (map01100)

## Comment
- Also acts as an L-erythrulose reductase.

## Orthologs
- D-xylulose reductase (K05351): budding yeast XYL2

## History
- EC 1.1.1.9 created 1961

## References
- CHIANG C and KNIGHT SG. A new pathway of pentose metabolism. Biochem Biophys Res Commun 3:554-9 (1960) PMID:13692998
- HICKMAN J and ASHWELL G. A sensitive and stereospecific enzymatic assay for xylulose. J Biol Chem 234:758-61 (1959) PMID:13654257
- JAKOBY WB and FREDERICKS J. Erythritol dehydrogenase from Aerobacter aerogenes. Biochim Biophys Acta 48:26-32 (1961) PMID:13789254
